Phillips2007_AscendingArousalSystem_SleepWakeDynamics (BioModels BIOMD0000000917, file Phillips2007_Original.xml)

Organism: Homo sapiens
Publication: PMID 17440218
Annotated as: GO:0022410

This a model from the article:
A quantitative model of sleep-wake dynamics based on the physiology of the brainstem ascending arousal system.
Phillips AJ, Robinson PA. J Biol Rhythms 2007 Apr;22(2):167-79 17440218 ,
Abstract:
A quantitative, physiology-based model of the ascending arousal system is developed, using continuum neuronal population modeling, which involves averaging properties such as firing rates across neurons in each population. The model includes the ventrolateral preoptic area (VLPO), where circadian and homeostatic drives enter the system, the monoaminergic and cholinergic nuclei of the ascending arousal system, and their interconnections. The human sleep-wake cycle is governed by the activities of these nuclei, which modulate the behavioral state of the brain via diffuse neuromodulatory projections. The model parameters are not free since they correspond to physiological observables. Approximate parameter bounds are obtained by requiring consistency with physiological and behavioral measures, and the model replicates the human sleep-wake cycle, with physiologically reasonable voltages and firing rates. Mutual inhibition between the wake-promoting monoaminergic group and sleep-promoting VLPO causes ;;flip-flop'' behavior, with most time spent in 2 stable steady states corresponding to wake and sleep, with transitions between them on a timescale of a few minutes. The model predicts hysteresis in the sleep-wake cycle, with a region of bistability of the wake and sleep states. Reducing the monoaminergic-VLPO mutual inhibition results in a smaller hysteresis loop. This makes the model more prone to wake-sleep transitions in both directions and makes the states less distinguishable, as in narcolepsy. The model behavior is robust across the constrained parameter ranges, but with sufficient flexibility to describe a wide range of observed phenomena.
This model was taken from the CellML repository and automatically converted to SBML.
The original model was: Phillips AJ, Robinson PA. (2007) - version=1.0
The original CellML model was created by:
Catherine Lloyd
The University of Auckland


Rules and equations
- d(Vv)/dt = (v_vm * Qm + D - Vv) / (tau_v / 3600)
- d(Vm)/dt = (v_maQao + v_mv * Qv - Vm) / (tau_m / 3600)
- d(H)/dt = (mu * Qm - H) / chi
- Qv = Qmax / (1 + exp((-(Vv - theta)) / sigma))
- Qa = Qmax / (1 + exp((-(Va - theta)) / sigma))
- Va = Vao
- Qm = Qmax / (1 + exp((-(Vm - theta)) / sigma))
- D = v_vc * C + v_vh * H
- C = c0 + cos(omega * time)
- omega = 2 * pi / 24

Parameters
Vv = 0; tau_v = 10; v_vm = -1.9; Vao = 1; Vm = 0; tau_m = 10; v_mv = -1.9; v_maQao = 1; H = 15; chi = 10.8; mu = 3.6; c0 = 1
v_vc = -6.3; v_vh = 0.19; Qmax = 100; theta = 10; sigma = 3